Text mining of the figure suggests these Homo sapiens genes: TNF, TRADD, SRC, TRAF2, GRB2, TRAF6, RAC1, OSM, CDC42, JUN, BCL2, ELK1, HSF1, MAPKAPK2

Caption: miRNA-28-3p promotes cell proliferation through the MAPK signaling pathway and participates in the regulation of diabetes.
Paper: Combining Bioinformatics Techniques to Study Diabetes Biomarkers and Related Molecular Mechanisms. Han Nie, et al. Front Genet. 2020;11:367. PMC7204005, FIGURE 3
Pathway figure: miRNA-28-3p promotes cell proliferation through the MAPK signaling pathway and participates in the regulation of diabetes
